Pathway: biotin biosynthesis
Organism: Coxiella burnetii (strain Dugway 5J108-111)

Class: Cofactor biosynthesis

Sub-pathway: biotin from 7,8-diaminononanoate
Step 2 of 2: Biotin synthase, gene bioB (CBUD_1040), UniProt A9KG71, EC 2.8.1.6
  (4R,5S)-dethiobiotin + (sulfur carrier)-SH + 2 reduced [2Fe-2S]-[ferredoxin] + 2 S-adenosyl-L-methionine = (sulfur carrier)-H + biotin + 2 5'-deoxyadenosine + 2 L-methionine + 2 oxidized [2Fe-2S]-[ferredoxin] [RHEA:22060]
  Cofactors: [4Fe-4S] cluster, [2Fe-2S] cluster
  Function: Catalyzes the conversion of dethiobiotin (DTB) to biotin by the insertion of a sulfur atom into dethiobiotin via a radical-based mechanism.
  Evidence for the pathway: by sequence model
